TGFB/Smad4 signaling pathway
The TGF-β/Smad4 Signaling Pathway in Pancreatic Carcinogenesis and Its Clinical Significance. Sunjida Ahmed, et al. J Clin Med. 2017 Jan;6(1):5. PMC5294958, Figure 1

The TGF-β/Smad4 signaling pathway. The Ligand TGF-β binds a complex of transmembrane receptor serine/threonine kinases (Types I and II) in the cell surface and induces transphosphorylation of the receptors. The consequently activated receptors phosphorylate selected Smads at C-terminal serines, and these receptor-activated Smads (R-Smads) then form a complex with a common Smad4. Activated Smad complexes translocate into the nucleus, where they regulate transcription of target genes, through physical interaction and functional cooperation with DNA-binding transcription factors. Besides the Smad4-mediated signaling, Smad2/3 form a complex with Tiflγ and Smad complexes then translocate into nucleus, thus regulating the transcription of target genes. Activation of R-Smads by Type-I receptor kinases is inhibited by Smad6 or Smad7. Phosphorylated TGF-β receptors also activate Ras and ERK in a Smad-independent manner and induced tumorigenesis.

Possible Homo sapiens genes, matched automatically to the figure's text: SMAD2, SMAD3, SMAD6, SMAD4
